Reaction: hydrogencarbonate [side 1] + dopamine [side 2] + glutathione [side 1] = hydrogencarbonate [side 2] + dopamine [side 1] + glutathione [side 2]
Mass and charge balanced. Transport between compartments.
Compounds:
- hydrogencarbonate (MNXM1094693; chebi:17544), CHO3, charge -1, SMILES [H]OC(=O)[O-]
- dopamine (MNXM205; chebi:59905), C8H12NO2, charge 1, SMILES [NH3+]CCC1=CC=C(O)C(O)=C1
- glutathione (MNXM490899; chebi:57925), C10H16N3O6S, charge -1, SMILES [NH3+][C@@H](CCC(=O)N[C@@H](CS)C(=O)NCC(=O)[O-])C(=O)[O-]

The same reaction in each source database:
- BiGG: Reduced glutathione [extracellular] + Bicarbonate [extracellular] + Dopamine [cytosol] = Reduced glutathione [cytosol] + Bicarbonate [cytosol] + Dopamine [extracellular]
- VMH: Bicarbonate [cytosol] + Reduced glutathione [cytosol] + Dopamine [extracellular] => Bicarbonate [extracellular] + Dopamine [cytosol] + Reduced glutathione [extracellular]

Names: Resistance-Nodulation-Cell Division (RND)
EC numbers: 2.A.60.1.14
Source identifiers: BiGG r2312, VMH r2312
MetaNetX MNXR106209
